Homocysteine
Sus scrofa, Comparative Toxicogenomics Database, MeSH D006710

Effects on cell and tissue processes:
- [[Betaine co-treated with Folic Acid co-treated with Choline co-treated with Vitamin B 12] affects homocysteine metabolic process] which results in decreased abundance of Homocysteine, in Blood (PMID 29129240)
